CPD-15982 (cpd36851) in ModelSEED biochemistry

formula C12H21O14P, charge -2; SMILES O=P([O-])([O-])OC[C@H]1O[C@H](O[C@H]2[C@H](O)[C@@H](O)C(O)O[C@@H]2CO)[C@H](O)[C@@H](O)[C@@H]1O; InChIKey ITPHOIFCAFNCLL-PICCSMPSSA-L

Synonyms: maltose 6'-phosphate

MetaCyc CPD-15982

Formed in:
- H+ [inside] + Maltose [outside] + PTSH-PHOSPHORYLATED [inside] <=> Protein-Histidines [inside] + CPD-15982 [inside] (rxn41216, EC 2.7.1.208)
Consumed in:
- H2O + CPD-15982 => Phosphate + Maltose (rxn59989)
- H2O + CPD-15982 => D-Glucose + D-glucose-6-phosphate (rxn60532)